PECR, peroxisomal trans-2-enoyl-CoA reductase (Homo sapiens)
============================================================

Lipid-related gene in the LIPID MAPS Proteome Database (LMP000404). Gene ID 55825. UniProt Q9BY49.

Synonyms: DCRRP; HPDHASE; HSA250303; PVIARL; SDR29C1; TERP
Alternate names: peroxisomal trans-2-enoyl-CoA reductase; DCR-RP; pVI-ARL; 2,4-dienoyl-CoA reductase-related protein; putative short chain alcohol dehydrogenase; short chain dehydrogenase/reductase family 29C, member 1
Map Location: 2q35
EC Number: 1.3.1.38
Catalytic Activity: Acyl-CoA + NADP(+) = trans-2,3-dehydroacyl-CoA + NADPH.
Function: Participates in chain elongation of fatty acids. Has no 2,4-dienoyl-CoA reductase activity.
Induction: Not induced by IR.
Pathway: Lipid metabolism; fatty acid biosynthesis.
Similarity: Belongs to the short-chain dehydrogenases/reductases (SDR) family.
Subcellular Location: Peroxisome .
Subunit: Interacts with PEX5, probably required to target it into peroxisomes.
KEGG pathways: Biosynthesis of unsaturated fatty acids; Fatty acid metabolism; Peroxisome
GO function: receptor binding (IPI); trans-2-enoyl-CoA reductase (NADPH) activity (IDA)
GO process: fatty acid biosynthetic process (IEA); oxidation-reduction process (IDA); phytol metabolic process (IDA)
GO component: intracellular membrane-bounded organelle (IDA); mitochondrion (IEA); peroxisomal membrane (ISS); peroxisome (IDA)
Domains: Glucose/ribitol dehydrogenase; NAD(P)-binding domain